# CYP2C9-CYP3A4 complex

Organism: Homo sapiens
Source: CORUM
Cell line: in vitro
Purification: coimmunoprecipitation
Reference: PMID 20215413

CYP3A4 strongly inhibits the activity of CYP2C9 when either (S)-flurbiprofen or (S)-naproxen is used as substrate. Inclusion of CYP2C9 in the incubation mixtures results in only minimal inhibition of CYP3A4-mediated TST metabolism, in contrast to the results observed with the effect of CYP3A4 on CYP2C9 activity. If the hydrophobic N-terminus of CYP3A4 or CYP2C9 is truncated, this inhibition is fully abolished, indicating an important role for hydrophobic forces in CYP2C9-CYP3A4 interactions.

Subunits (2):
- CYP2C9 (cytochrome P450 family 2 subfamily C member 9): Cytochrome P450 2C9
- CYP3A4 (cytochrome P450 family 3 subfamily A member 4): Cytochrome P450 3A4

Functions: endoplasmic reticulum membrane; xenobiotic catabolic process
